MNXR116593: reaction in the MetaNetX namespace

Reaction: Holyrine A + a reduced two electron carrier + O2 = Holyrine B + Acceptor + H2O
Not balanced or not checked.
EC numbers: 1.14.99

The same reaction in each source database:
- MetaCyc RXN-10932: holyrine A + dioxygen + a reduced two electron carrier => holyrine B + H2O + an oxidized electron carrier
- ModelSEED rxn44187: O2 + holyrine A + Donor-H2 = H2O + Acceptor + holyrine B
